EC 4.4.1.11: methionine gamma-lyase

Other names: L-methioninase; methionine lyase
Class: Lyases (EC 4.-.-.-) > Carbon-sulfur lyases (EC 4.4.-.-) > Carbon-sulfur lyases (EC 4.4.1.-)
Reaction catalysed:
- L-methionine + H2O = methanethiol + 2-oxobutanoate + NH4(+)
Rhea reactions: L-methionine + H2O = methanethiol + 2-oxobutanoate + NH4(+) (RHEA:23800)
Comments:
- The enzyme cleaves a carbon-sulfur bond, releasing methanethiol and an unstable enamine product that tautomerizes to an imine form, which undergoes a hydrolytic deamination to form 2-oxobutanoate and ammonia.
- The latter reaction, which can occur spontaneously, can also be catalyzed by EC 3.5.99.10.
- The enzyme is involved in L-methionine catabolism.
Cofactors recorded on its proteins: pyridoxal 5'-phosphate (10)

Swiss-Prot proteins (10 in 10 organisms):
- Arabidopsis thaliana (Mouse-ear cress): MGL (Q9SGU9)
- Brevibacterium aurantiacum: BAUR9175_03070 (A0A2H1K3G9)
- Brevibacterium picturae (Brevibacterium sandarakinum): SAMN04489751_4033 (A0A1H1YBL2)
- Fusobacterium nucleatum subsp. nucleatum (strain ATCC 25586 / DSM 15643 / BCRC 10681 / CIP 101130 / JCM 8532 / KCTC 2640 / LMG 13131 / VPI 4355): FN1419 (Q8RDT4)
- Fusobacterium nucleatum subsp. polymorphum (Fusobacterium polymorphum): mgl (Q8L0X4)
- Porphyromonas gingivalis (strain ATCC BAA-308 / W83): mgl (Q7MX71)
- Pseudomonas deceptionensis: megL (A0A0J6G7P5)
- Pseudomonas putida (Arthrobacter siderocapsulatus): mdeA (P13254)
- Streptomyces avermitilis (strain ATCC 31267 / DSM 46492 / JCM 5070 / NBRC 14893 / NCIMB 12804 / NRRL 8165 / MA-4680): mgl (Q826W3)
- Treponema denticola (strain ATCC 35405 / DSM 14222 / CIP 103919 / JCM 8153 / KCTC 15104): megL (Q73KL7)
